Pathway figure: 17Beta-Estradiol Concentration and Direct B2-Adrenoceptor Inhibition Determine Estrogen-Mediated Reversal of Adrenergic Immunosuppression
Paper: 17β-Estradiol Concentration and Direct β2-Adrenoceptor Inhibition Determine Estrogen-Mediated Reversal of Adrenergic Immunosuppression. Hannah P. Priyanka, et al. Ann Neurosci. 2022 Jan;29(1):32-52. PMC9305908, F1
Text mining of the figure suggests these Homo sapiens genes: AR, BAX, BOK, CAT

Caption: In silico model of adrenergic [1A] and estrogen [1B] signalling cascades in lymphocytes: The cross-talk between the adrenergic signals (1A) and estrogen-mediated signals (1B) result in specific immunomodulatory effects depending upon the estrogen concentration. The layout of the signalling pathway is elucidated from receptors to transduction into the cytosol and nuclear translocation of signalling molecules leading to specific outcomes (1C).
